Reaction: N-Hydroxy-L-tyrosine + Acceptor <-> CO2 + Reduced acceptor + Hydrogen + (Z)-4-Hydroxyphenylacetaldehyde-oxime (SABIO-RK)